# Mutation-inactivated C9orf72 to C9orf72-mediated autophagy initiation
KEGG network element N01143, Homo sapiens
Type: Variant

## Definition
RAB1A // (C9orf72*+WDR41+SMCR8) // (ULK1+RB1CC1+ATG101+ATG13)

## Steps
Step 1: RAB1A has lost its interaction with (C9orf72*+WDR41+SMCR8).
Step 2: (C9orf72*+WDR41+SMCR8) has lost its interaction with (ULK1+RB1CC1+ATG101+ATG13).

## Variants
* 203228v1 (C9orf72*)  C9ORF72 mutation

## Genes
* RAB1A; RAB1A, member RAS oncogene family (GeneID 5861)
* C9orf72; C9orf72-SMCR8 complex subunit (GeneID 203228)
* WDR41; WD repeat domain 41 (GeneID 55255)
* SMCR8; SMCR8-C9orf72 complex subunit (GeneID 140775)
* ULK1; unc-51 like autophagy activating kinase 1 (GeneID 8408)
* RB1CC1; RB1 inducible coiled-coil 1 (GeneID 9821)
* ATG101; autophagy related 101 (GeneID 60673)
* ATG13; autophagy related 13 (GeneID 9776)

## Network maps
* Amyotrophic lateral sclerosis (nt06464)
* Pathways of neurodegeneration (nt06466)

## Pathways
* Amyotrophic lateral sclerosis (hsa05014)

## Diseases
* Amyotrophic lateral sclerosis (ALS) (H00058)

## References
* Webster CP et al. C9orf72 plays a central role in Rab GTPase-dependent regulation of autophagy. Small GTPases 9:399-408 (2018) doi:10.1080/21541248.2016.1240495
* Deng Z et al. Is amyotrophic lateral sclerosis/frontotemporal dementia an autophagy disease? Mol Neurodegener 12:90 (2017) doi:10.1186/s13024-017-0232-6
* DeJesus-Hernandez M et al. Expanded GGGGCC hexanucleotide repeat in noncoding region of C9ORF72 causes chromosome 9p-linked FTD and ALS. Neuron 72:245-56 (2011) doi:10.1016/j.neuron.2011.09.011
* Zhu Q et al. Reduced C9ORF72 function exacerbates gain of toxicity from ALS/FTD-causing repeat expansion in C9orf72. Nat Neurosci 23:615-624 (2020) doi:10.1038/s41593-020-0619-5
